Reaction: 1-nitronaphthalene-5,6-oxide hydrolase
KEGG reaction R07027

[Equation]
1-Nitronaphthalene-5,6-oxide + H2O <=> 1-Nitro-5,6-dihydroxy-dihydronaphthalene

[Compounds]
* H2O (C00001, H2O)
* 1-Nitronaphthalene-5,6-oxide (C14800, C10H7NO3)
* 1-Nitro-5,6-dihydroxy-dihydronaphthalene (C14801, C10H9NO4)

[Substrate-product pairs]
* 1-Nitronaphthalene-5,6-oxide / 1-Nitro-5,6-dihydroxy-dihydronaphthalene (RC01447)

[Pathways]
* Metabolism of xenobiotics by cytochrome P450 (map00980)

[Enzymes]
* and (EC 3.3.2.9)

[Orthologs]
* microsomal epoxide hydrolase (EPHX1, K01253): human EPHX1
